Regulon: FabR2 regulon
Organism: Pseudomonas aeruginosa PAO1
Source: RegPrecise 3
Regulator type: Transcription factor
Regulation mode: repressor
Size: 3 genes in 2 operons
Method: comparative genomics reconstruction; positions are relative to the first gene's start codon
Biological process: Fatty acid biosynthesis
Effector: Unsaturated acyl-ACP; Unsaturated acyl-CoA
Regulator family: TetR
Regulator locus tag: PA1539
Regulog: FabR2 - Pseudomonadaceae

Regulated operons:
- fabR2. Site: TGTAGACATCTGTATACT at -98 (score 5.5). Genes: fabR2 (PA1539): Unsaturated fatty acid biosythesis repressor FabR2, TetR family.
- COG2072-COG0300. Site: AGTATACAGATGTCTACA at -33 (score 5.5). Genes: COG2072 (PA1538): probable flavin-containing monooxygenase, COG2072; COG0300 (PA1537): probable short-chain dehydrogenase, COG0300.
